methanofuran biosynthesis (MetaCyc pathway; reactions matched in BKMS-react)

- tyrosine decarboxylase (EC 4.1.1.25) [Arabidopsis thaliana TYRDC]; aromatic-L-amino-acid decarboxylase (EC 4.1.1.28) [Homo sapiens DDC; Mus musculus Ddc]: L-tyrosine = tyramine + CO2
   note: natural substrates
   ids: KEGG R00736; MetaCyc TYROSINE-DECARBOXYLASE-RXN; SABIO-RK 1099; BRENDA BR286
- tyramine-L-glutamate ligase (EC 6.3.4.24): ATP + tyramine + L-glutamate = ADP + phosphate + gamma-glutamyltyramine
   note: natural substrates
   ids: MetaCyc RXN-15947; BRENDA BR51200
- no enzyme assigned: (4-{4-[2-(gamma-L-glutamylamino)ethyl]phenoxymethyl}furan-2-yl)methanamine + L-glutamate = methanofuran b + H2O
   note: natural substrates
   ids: MetaCyc RXN-15949
- no enzyme assigned: (4-{4-[2-(gamma-L-glutamylamino)ethyl]phenoxymethyl}furan-2-yl)methanamine + L-glutamate = methanofuran d + H2O
   note: natural substrates
   ids: MetaCyc RXN-8123
- (5-formylfuran-3-yl)methyl phosphate synthase (EC 4.2.3.153): 2 D-glyceraldehyde 3-phosphate = (5-formylfuran-3-yl)methyl phosphate + phosphate + 2 H2O
   note: natural substrates
   ids: MetaCyc RXN-15946; BRENDA BR51310
- (5-formylfuran-3-yl)methyl phosphate transaminase (EC 2.6.1.108): L-alanine + (5-formylfuran-3-yl)methyl phosphate = pyruvate + [5-(aminomethyl)furan-3-yl]methyl phosphate
   note: natural substrates
   ids: MetaCyc RXN-8119; BRENDA BR51409
- (4-{4-[2-(gamma-L-glutamylamino)ethyl]phenoxymethyl}furan-2-yl)methanamine synthase (EC 2.5.1.131): [5-(aminomethyl)furan-3-yl]methyl diphosphate + gamma-L-glutamyltyramine = (4-{4-[2-(gamma-L-glutamylamino)ethyl]phenoxymethyl}furan-2-yl)methanamine + diphosphate
   note: natural substrates
   ids: MetaCyc RXN-15945; BRENDA BR51529
- [5-(aminomethyl)furan-3-yl]methyl phosphate kinase (EC 2.7.4.31): ATP + [5-(aminomethyl)furan-3-yl]methyl phosphate = ADP + [5-(aminomethyl)furan-3-yl]methyl diphosphate
   note: natural substrates
   ids: MetaCyc RXN-15944; BRENDA BR51466
Gene names in square brackets are Swiss-Prot proteins with that EC number.